SynGO synapse annotation of Igsf11
Organism: Mus musculus
Type: Gene Ontology causal activity model
Rationale: Trans-synaptic signaling of postsynaptic cell adhesion molecule IgSF11 is necessary for morphological differentiation of chandelier-cell presynaptic boutons on axon initial segments of upper layer 2/3 pyramidal neurons. Figure 3, S4: CRISPR-Cas9-based LOF experiments and homozygous KO chandelier-cells displayed significant reductions in the number and size of presynaptic boutons compared to controls. EM imaging showed that presynaptic boutons from controls were complete synaptic boutons (n = 9 boutons), while approximately 30% of presynaptic boutons in homozygous KOs displayed incomplete synaptic boutons (four incomplete synapses out of 14 boutons) with lower number of synaptic vesicles near the active zone. Figure 5: "Given that IgSF11 proteins have homophilic adhesion activity (38), it is plausible to assume that IgSF11 in uL2/3 PNs serves as a ligand for IgSF11 in ChCs. If this is the case, then removal of IgSF11 from uL2/3 PNs must cause phenotypes of ChC presynaptic boutons similar to those observed in IgSF11 homo KO ChCs. To test this possibility, we created the condition where IgSF11 is deleted in postsynaptic cells but not ChCs by transplanting WT ChC progenitors into homo KO pups (Fig. 5A). Homo KO cortices appeared to exhibit the normal distribution of layer-specific PN markers such as Cux1 (a supragranular/granular PN marker) and Ctip2 (an infragranular PN marker) (55) at a gross level, validating that basic fate specification of PNs properly occurs in the absence of IgSF11 (fig. S8, A and B). As expected, IgSF11 LOF in postsynaptic cells significantly reduced the total number of AIS boutons, the number of boutons per AIS, and the size of AIS boutons in EP21 ChCs compared to the control condition where het KO pups were used as host animals (Fig. 5, B to F). These results suggest that IgSF11 in target layer PNs is necessary for the formation and morphological differentiation of AIS boutons of ChCs.". Experimental description: M&M: "IgSF11 het (Igsf11+/-) KO male mice and IgSF11 homo (Igsf11-/-) KO female mice were maintained. To obtain Igsf11+/- and Igsf11-/- mice for experiments, Igsf11-/- females were crossed with Igsf11+/- males."

Annotated activities:
1. activity of Igsf11 [PMID 34261648]
   part of: trans-synaptic signaling (occurs in cerebral cortex) [PMID 34261648]

Gene products: Igsf11